A compound

Properties:
- Formula: C42H46O23
- Exact mass: 918.243
- Mol weight: 918.8008

Reactions:
- Kaempferol 3-sophorotrioside + p-Coumaroyl-CoA <=> this compound + CoA (R06806, EC 2.3.1.173)

Pathways:
- Flavone and flavonol biosynthesis (map00944)
- Biosynthesis of secondary metabolites (map01110)

Classification:
- Lipids > PK  Polyketides > PK12 Flavonoids > PK1211 Flavones and Flavonols

This compound is Kaempferol 3-O-[6-(4-coumaroyl)-beta-D-glucosyl-(1->2)-beta-D-glucosyl-(1->2)-beta-D-glucoside].
KEGG compound C12636

Cross-references:
- CAS: 370883-67-3
- PubChem: 583026
- ChEBI: 31741
- NIKKAJI: J1.538.484K
